NSD2 (Homo sapiens): relations recorded in Comparative Toxicogenomics Database
Gene-to-gene relations here were derived automatically, often by joining two papers through a shared chemical. They need not mean that one gene acts on the other.

NSD2 has its expression controlled by NOG [PMID 27188386].
NSD2 has its state changed by AQP7 [PMID 11972053, 32406909]; AQP9 [PMID 11972053, 19341753, 32406909]; AS3MT [PMID 28537708, 32406909]; CTSL [PMID 23968587, 32406909]; GSTO1 [PMID 16930657, 32406909]; PNP [PMID 12928150, 19248796, 32406909]; SLCO1B1 [PMID 16479312, 32406909].
NSD2 is affected by 17beta-estradiol [PMID 24874954]; Arsenic [PMID 25304211]; Arsenic Trioxide [PMID 20458559]; CGP 52608 [PMID 28238834]; Copper [PMID 20971185]; Dasatinib [PMID 20579391]; Enterolactone [PMID 19167446]; FR900359 [PMID 37730182]; L-ascorbic acid [PMID 26424790]; N(alpha)-methyl-L-tryptophan [PMID 31054353]; N-benzyloxycarbonyl-L-leucyl-L-leucyl-L-leucinal [PMID 32001260]; Resveratrol [PMID 19167446]; acrolein [PMID 32699268]; aflatoxin B1 [PMID 27153756]; all-trans-retinoic acid [PMID 33167477]; alpha-pinene [PMID 32699268]; arsenite(3-) [PMID 32406909]; benzo[a]pyrene [PMID 19770486, 20064835, 26238291]; benzo[a]pyrene diol epoxide I [PMID 19150397, 20382639]; berberine [PMID 27311644]; bisphenol A [PMID 29275510]; butanal [PMID 26079696]; caffeine [PMID 35688186]; calcitriol [PMID 21592394]; cobalt dichloride [PMID 19320972, 19376846].
NSD2 is affected by copper(II) sulfate [PMID 19549813, 19789285]; coumarin [PMID 35688186]; coumestrol [PMID 19167446]; dexamethasone [PMID 26424790]; dorsomorphin [PMID 27188386]; doxorubicin [PMID 29803840]; entinostat [PMID 26272509, 27188386]; geraniol [PMID 27683099]; glycerol 2-phosphate [PMID 26424790]; lead(0) [PMID 19921347]; lithium chloride [PMID 23527032]; nickel atom [PMID 18922574, 25583101]; ozone [PMID 32699268]; panobinostat [PMID 26272509, 27188386]; paracetamol [PMID 22230336]; phenylmercury acetate [PMID 26272509, 27188386]; quercetin [PMID 35688186]; silicon dioxide [PMID 23806026, 25895662]; tert-butyl hydroperoxide [PMID 15336504]; testosterone [PMID 21592394]; trichostatin A [PMID 24935251, 26272509, 27188386]; valproic acid [PMID 19101580, 23179753, 24383497, 24935251, 26272509, 27188386 and 1 more]; volatile organic compound [PMID 32699268]; vorinostat [PMID 27188386]; xylitol [PMID 32275922].
NSD2 is in a complex with G3BP1; RORA.